MIBiG BGC0001931: carrimycin

Organism: unidentified unclassified sequences. (NCBI taxon 12908)
Biosynthetic class: PKS
Locus: LY609824.1
Annotation: completeness unknown, quality questionable.

Compounds
- carrimycin: bioactivity: cytotoxic at 30.0 µg/mL

Genes, in cluster order
- ctg1_1. predicted role: biosynthetic, additional; domain order ACPS
- ctg1_2. predicted role: regulatory
- ctg1_3
- ctg1_4
- ctg1_5. predicted role: biosynthetic, additional
- ctg1_6. predicted role: biosynthetic, additional; domains Methyltransf_3, PCMT
- ctg1_7. predicted role: biosynthetic, additional; domain order PKS_ER
- ctg1_8. predicted role: biosynthetic, additional; domains MGT
- ctg1_9. predicted role: biosynthetic, additional
- ctg1_10. predicted role: biosynthetic, additional
- ctg1_11. predicted role: biosynthetic; domain order PKS_KS(Modular-KS) - PKS_AT - PKS_DHt - PKS_KR - PKS_PP - Thioesterase
- ctg1_12. predicted role: biosynthetic; domain order PKS_Docking_Nterm - PKS_KS(Modular-KS) - PKS_AT - PKS_KR - PKS_PP
- ctg1_13. predicted role: biosynthetic; domain order PKS_Docking_Nterm - PKS_KS(Modular-KS) - PKS_AT - PKS_KR - ACP - PKS_KS(Modular-KS) - PKS_AT - PKS_DH - PKS_ER - PKS_KR - ACP - PKS_Docking_Cterm
- ctg1_14. predicted role: biosynthetic; domain order PKS_Docking_Nterm - PKS_KS(Modular-KS) - PKS_AT - PKS_DH - PKS_KR - ACP - PKS_Docking_Cterm
- ctg1_15. predicted role: biosynthetic; domain order PKS_KS(Hybrid-KS) - PKS_AT - ACP - PKS_KS(Modular-KS) - PKS_AT - PKS_DHt - PKS_KR - ACP - PKS_KS(Modular-KS) - PKS_AT - PKS_DH - PKS_KR - PKS_PP - PKS_Docking_Cterm
- ctg1_16. predicted role: biosynthetic, additional; domains p450
- ctg1_17
- ctg1_18. predicted role: biosynthetic, additional; domains DegT_DnrJ_EryC1
- ctg1_19. predicted role: biosynthetic, additional; domains NTP_transf_3
- ctg1_20. predicted role: biosynthetic, additional; domain order NAD_binding_4
- ctg1_21. predicted role: biosynthetic, additional; domain order Thioesterase
- ctg1_22
- ctg1_23. predicted role: biosynthetic, additional; domain order Aminotran_5
- ctg1_24. predicted role: biosynthetic, additional
- ctg1_25
- ctg1_26
- ctg1_27
- ctg1_28. predicted role: transport
- ctg1_29. predicted role: biosynthetic, additional; domains DegT_DnrJ_EryC1
- ctg1_30. predicted role: other
- ctg1_31
- ctg1_32. predicted role: biosynthetic, additional
- ctg1_33. predicted role: biosynthetic, additional
- ctg1_34. predicted role: biosynthetic; domains MGT
- ctg1_35. predicted role: biosynthetic; domains MGT
- ctg1_36. predicted role: biosynthetic, additional; domains RmlD_sub_bind
- ctg1_37. predicted role: biosynthetic, additional
- ctg1_38
- ctg1_39. predicted role: biosynthetic, additional; domain order FkbH
- ctg1_40. predicted role: biosynthetic, additional; domains Acyl-CoA_dh_N, Acyl-CoA_dh_M, Acyl-CoA_dh_1
- ctg1_41. predicted role: biosynthetic, additional; domain order PP-binding
- ctg1_42. predicted role: biosynthetic, additional
- ctg1_43. predicted role: biosynthetic; domains MGT
- ctg1_44. predicted role: biosynthetic, additional; domains dTDP_sugar_isom
- ctg1_45

References: patent US20190093112A1, doi:10.3389/fphar.2021.774231